(E,E)-4,8,12-trimethyltrideca-1,3,7,11-tetraene biosynthesis (MetaCyc pathway; reactions matched in BKMS-react)

- geranyllinalool synthase (EC 4.2.3.144) [Arabidopsis thaliana GES]; (3S,6E)-nerolidol synthase (EC 4.2.3.48); (3R,6E)-nerolidol synthase (EC 4.2.3.49): geranylgeranyl diphosphate + H2O = (6E,10E)-geranyllinalool + diphosphate
   note: natural substrates
   ids: MetaCyc RXN-10441; BRENDA BR50718
- trimethyltridecatetraene synthase (EC 1.14.14.58) [Arabidopsis thaliana CYP82G1]: (6E,10E)-geranyllinalool + reduced [NADPH-hemoprotein reductase] + dioxygen = (3E,7E)-4,8,12-trimethyltrideca-1,3,7,11-tetraene + but-3-en-2-one + oxidized [NADPH-hemoprotein reductase] + H2O
   note: natural substrates, generic, protein
   ids: MetaCyc RXN-8620
Gene names in square brackets are Swiss-Prot proteins with that EC number.